# Bin1-Dnm1-Ehbp1 complex
Organism: Mus musculus
Source: CORUM 5.0

Subunits:
- Bin1
- Dnm1
- Ehbp1